rras (ZFIN:ZDB-GENE-041010-217)
Organism: Danio rerio
Type: Gene Ontology causal activity model

Annotated activities:
- rras acts causally upstream of or within Notch signaling pathway [PMID 21262462]
- rras acts causally upstream of or within maintenance of epithelial cell apical/basal polarity [PMID 21262462]